Schematic illustration representing metabolic and transport proteins hypothesized from the genome of Ca
Genomic Insight Into the Predominance of Candidate Phylum Atribacteria JS1 Lineage in Marine Sediments. Yung Mi Lee, et al. Front Microbiol. 2018;9:2909. PMC6281690, F4

Schematic illustration representing metabolic and transport proteins hypothesized from the genome of Ca. Atribacteria JS1. ABC transporters for specific molecules in the bacterial cell membrane are marked by color: amino acid and peptide transporters (red); oligosaccharide transporters (orange); monosaccharide transporters (blue); and mineral and organic ion transporters (green). The degradative metabolism of oligosaccharides and monosaccharides and the syntrophic acetate oxidation pathway are annotated in detail. Proteins included in this schematic of genes encoded by the RS JS1-cSAG are listed in Supplementary File . CoA, coenzyme A; Fd, ferredoxin; Co, cobalamin; H4F, tetrahydrofolate; ATP, adenosine triphosphate; ADP, adenosine diphosphate.

Candidate Homo sapiens genes, from OCR of the figure and alias matching: AGA, AN, INA, ACE, FH, AR, RGR
